Cdon, Boc, and Gas1 act as positive regulators of Shh signaling during optic vesicle formation
Positive and negative regulation of Shh signalling in vertebrate retinal development. Viviana Gallardo, et al. F1000Res. 2018;7:F1000 Faculty Rev-1934. PMC6305219, F1

The diagrams represent the interaction of Cdon, Boc, and Gas1 with Ptch and Shh during Shh-mediated patterning of the ventral neural tube in wild-type embryos ( A) or in embryos with genetic inactivation of either Cdon or Gas1 function ( B) or lacking Cdon, Boc, and Gas1 ( C). The three co-receptors interact with Ptch and the complex binds Shh with high affinity. In the presence of Shh, Smo is de-repressed (red crosses) and activates a signal transduction cascade that culminates with Gli-mediated transcription of Shh target genes. The Cdon/Ptch and Boc/Ptch interactions are mediated by the FnIIIa and FnIIIb domains (green) of Cdon and Boc, respectively. Binding of Shh to Cdon or Boc is mediated by the FnIIIc domain (pink). ( B) In the absence of either Cdon or Gas1, Shh is less activated (dotted red crosses), resulting in mild craniofacial defects. ( C) Loss of all three co-receptors prevents pathway activation, resulting in severe HPE, a phenotype that mimics Shh loss of function. Boc, Brother of Cdon; Cdon, cell adhesion molecule-related, downregulated by oncogenes; Gas1, growth arrest protein 1; HPE, holoprosencephaly; Ptch, patched; Shh, sonic hedgehog; Smo, smoothened.

Candidate Homo sapiens genes, from OCR of the figure and alias matching: CDON, BOC, SHH, GAS1, SMO
